Left side:
- sn-glycero-3-phosphoethanolamine [2-ammonioethyl (2R)-2,3-dihydroxypropyl phosphate zwitterion]: CHEBI:143890; formula C5H14NO6P, charge 0; SMILES [NH3+]CCOP(=O)([O-])OC[C@H](O)CO
- an acyl-CoA [acyl-CoA(4−)]: CHEBI:58342; formula C22H31N7O17P3SR, charge -4; SMILES [1*]C(=O)SCCNC(=O)CCNC(=O)[C@H](O)C(C)(C)COP(=O)([O-])OP(=O)([O-])OC[C@H]1O[C@@H](n2cnc3c(N)ncnc32)[C@H](O)[C@@H]1OP(=O)([O-])[O-]
Right side:
- a monoacyl-sn-glycero-3-phosphoethanolamine [lysophosphatidylethanolamine zwitterion]: CHEBI:67274; formula C6H13NO7PR, charge 0; SMILES [1*]OC[C@H](COP(=O)([O-])OCC[NH3+])O[2*]
- CoA [coenzyme A(4−)]: CHEBI:57287; formula C21H32N7O16P3S, charge -4; SMILES CC(C)(COP(=O)([O-])OP(=O)([O-])OC[C@H]1O[C@@H](n2cnc3c(N)ncnc32)[C@H](O)[C@@H]1OP(=O)([O-])[O-])[C@@H](O)C(=O)NCCC(=O)NCCS
Reaction SMILES (left to right): [NH3+]CCOP(=O)([O-])OC[C@H](O)CO.[1*]C(=O)SCCNC(=O)CCNC(=O)[C@H](O)C(C)(C)COP(=O)([O-])OP(=O)([O-])OC[C@H]1O[C@@H](N2C=NC3=C2N=CN=C3N)[C@H](O)[C@@H]1OP(=O)([O-])[O-]>>[1*]OC[C@]([H])(COP(=O)([O-])OCC[NH3+])O[2*].CC(C)(COP(=O)([O-])OP(=O)([O-])OC[C@H]1O[C@@H](N2C=NC3=C2N=CN=C3N)[C@H](O)[C@@H]1OP(=O)([O-])[O-])[C@@H](O)C(=O)NCCC(=O)NCCS
Status: approved, chemically balanced.

Enzymes curated in Swiss-Prot (5 proteins, 5 organisms):
- Arabidopsis thaliana (Mouse-ear cress): GPC1, Glycerophosphocholine acyltransferase 1 (Q9FJB4; physiological direction left-to-right; experimental; PMID:27758859)
- Brassica napus (Rape): GPC1, Glycerophosphocholine acyltransferase 1 (A0A078H868; experimental; PMID:27758859)
- Ricinus communis (Castor bean): GPC1, Glycerophosphocholine acyltransferase 1 (B9RK42; physiological direction left-to-right; experimental; PMID:27758859)
- Saccharomyces cerevisiae (strain ATCC 204508 / S288c) (Baker's yeast): GPC1, Glycerophosphocholine acyltransferase 1 (P48236; experimental; PMID:27758859)
- Schizosaccharomyces pombe (strain 972 / ATCC 24843) (Fission yeast): gpc1, Glycerophosphocholine acyltransferase 1 (O94673; by similarity)

Literature: PMID:27758859

These participants make up RHEA:62108: sn-glycero-3-phosphoethanolamine + an acyl-CoA = a monoacyl-sn-glycero-3-phosphoethanolamine + CoA
General form of 3 reaction(s):
- sn-glycero-3-phosphoethanolamine + (9Z)-octadecenoyl-CoA = (9Z-octadecenoyl)-sn-glycero-3-phosphoethanolamine + CoA (RHEA:62104)
- sn-glycero-3-phosphoethanolamine + an acyl-CoA = a 1-acyl-sn-glycero-3-phosphoethanolamine + CoA (RHEA:78107)
- sn-glycero-3-phosphoethanolamine + an acyl-CoA = a 2-acyl-sn-glycero-3-phosphoethanolamine + CoA (RHEA:78111)
